Vps52 (MGI:MGI:1330304)
Organism: Mus musculus
Type: Gene Ontology causal activity model

Annotated activities:
- Vps52 acts causally upstream of or within embryonic ectodermal digestive tract development [PMID 23142660]
- Vps52 acts causally upstream of or within ectodermal cell differentiation [PMID 23142660]
- Vps52 acts causally upstream of or within lysosomal transport [PMID 25799061]
Other statements:
- Vps52 (located in membrane) [PMID 25799061]
- Vps52 (part of EARP complex) [PMID 25799061]
- Vps52 (part of GARP complex) [PMID 25799061]